IFN-gamma/IL-12 axis
KEGG disease H00089
Also called: Mendelian susceptibility to mycobacterial disease (MSMD)
Category: Primary immunodeficiency

The interferon-gamma-interleukin-12 axis is critical for defense against intracellular microbes such as mycobacteria, salmonella, and listeria. Mutations in either chain of the IFN-gammaR lead to severe susceptibility to mycobacteria and are very difficult to treat. Mutations in IL-12p40 or IL-12R beta 1 are milder clinically and can be treated with IFN-gamma because that receptor is still intact. Complete recessive mutations in STAT1 are more severe than any of the others because they affect both IFN-gamma and IFN-alpha signaling.

[Genes]
- (IMD27) IFNGR1 (interferon gamma receptor 1)
- (IMD28) IFNGR2 (interferon gamma receptor 2)
- (IMD29) IL12B (interleukin 12B)
- (IMD30) IL12RB1 (interleukin 12 receptor subunit beta 1)
- (IMD31) STAT1 (signal transducer and activator of transcription 1)
- (IMD32) IRF8 (interferon regulatory factor 8)
- (IMD33) IKBKG (inhibitor of nuclear factor kappa B kinase regulatory subunit gamma)
- (IMD34) CYBB (cytochrome b-245 beta chain)
- (IMD38) ISG15 (ISG15 ubiquitin like modifier)
- (IMD42) RORC (RAR related orphan receptor C)

[Pathways]
- JAK-STAT signaling pathway (hsa04630)

[Networks]
- JAK-STAT signaling (nt06518)

[Parent group]
- Disorders of innate immunity
- Primary immunodeficiency disease

[Classification]
- Human diseases in ICD-11 classification > 04 Diseases of the immune system > Primary immunodeficiencies > 4A00  Primary immunodeficiencies due to disorders of innate immunity
- Pathway-based classification of diseases > Signal transduction > nt06518  JAK-STAT signaling

[Cross-references]
- ICD-11: 4A00.2
- OMIM: 209950 615978 614889 614890 614891 614892 613796 614162 614893 226990 300636 300645 616126 616622

[References]
- Rosenzweig SD and Holland SM. Phagocyte immunodeficiencies and their infections. J Allergy Clin Immunol 113:620-6 (2004) doi:10.1016/j.jaci.2004.02.001
- Morra M et al. Genetic diagnosis of primary immune deficiencies. Immunol Allergy Clin North Am 28:387-412, x (2008) doi:10.1016/j.iac.2008.01.004
- Picard C et al. Primary Immunodeficiency Diseases: an Update on the Classification from the International Union of Immunological Societies Expert Committee for Primary Immunodeficiency 2015. J Clin Immunol 35:696-726 (2015) doi:10.1007/s10875-015-0201-1
- Al-Muhsen S and Casanova JL. The genetic heterogeneity of mendelian susceptibility to mycobacterial diseases. J Allergy Clin Immunol 122:1043-51; quiz 1052-3 (2008) doi:10.1016/j.jaci.2008.10.037
- Jouanguy E et al. Interferon-gamma-receptor deficiency in an infant with fatal bacille Calmette-Guerin infection. N Engl J Med 335:1956-61 (1996) PMID:8960475 [IMD27A]
- Jouanguy E et al. A human IFNGR1 small deletion hotspot associated with dominant susceptibility to mycobacterial infection. Nat Genet 21:370-8 (1999) PMID:10192386 [IMD27B]
- Vogt G et al. Gains of glycosylation comprise an unexpectedly large group of pathogenic mutations. Nat Genet 37:692-700 (2005) PMID:15924140 [IMD28]
- Altare F et al. Inherited interleukin 12 deficiency in a child with bacille Calmette-Guerin and Salmonella enteritidis disseminated infection. J Clin Invest 102:2035-40 (1998) PMID:9854038 [IMD29]
- de Jong R et al. Severe mycobacterial and Salmonella infections in interleukin-12 receptor-deficient patients. Science 280:1435-8 (1998) PMID:9603733 [IMD30]
- Dupuis S et al. Impairment of mycobacterial but not viral immunity by a germline human STAT1 mutation. Science 293:300-3 (2001) PMID:11452125 [IMD31A]
- Dupuis S et al. Impaired response to interferon-alpha/beta and lethal viral disease in human STAT1 deficiency. Nat Genet 33:388-91 (2003) PMID:12590259 [IMD31B]
- Liu L et al. Gain-of-function human STAT1 mutations impair IL-17 immunity and underlie chronic mucocutaneous candidiasis. J Exp Med 208:1635-48 (2011) PMID:21727188 [IMD31C]
- Hambleton S et al. IRF8 mutations and human dendritic-cell immunodeficiency. N Engl J Med 365:127-38 (2011) PMID:21524210 [IMD32A IMD32B]
- Orange JS et al. Human nuclear factor kappa B essential modulator mutation can result in immunodeficiency without ectodermal dysplasia. J Allergy Clin Immunol 114:650-6 (2004) PMID:15356572 [IMD33]
- Bustamante J et al. Germline CYBB mutations that selectively affect macrophages in kindreds with X-linked predisposition to tuberculous mycobacterial disease. Nat Immunol 12:213-21 (2011) PMID:21278736 [IMD34]
- Bogunovic D et al. Mycobacterial disease and impaired IFN-gamma immunity in humans with inherited ISG15 deficiency. Science 337:1684-8 (2012) PMID:22859821 [IMD38]
- Okada S et al. IMMUNODEFICIENCIES. Impairment of immunity to Candida and Mycobacterium in humans with bi-allelic RORC mutations. Science 349:606-613 (2015) PMID:26160376 [IMD42]
